Acsl3 (Fatty acid CoA ligase Acsl3, Q63151), Rattus norvegicus

Lipid metabolism enzyme curated in SwissLipids (SLP:000001684). Curated reactions: 6.

- ATP + CoA + (5Z,8Z,11Z,14Z)-eicosatetraenoate => (5Z,8Z,11Z,14Z)-eicosatetraenoyl-CoA + AMP + diphosphate [RHEA:19714]
- 1 ATP + 1 11,12-epoxy-(5Z,8Z,14Z)-eicosatrienoate + 1 CoA => 1 AMP + 1 diphosphate + 1 11,12-epoxy-(5Z,8Z,14Z)-eicosatrienoyl-CoA [RHEA:52013]
- 1 CoA + 1 14,15-epoxy-(5Z,8Z,11Z)-eicosatrienoate + 1 ATP => 1 14,15-epoxy-(5Z,8Z,11Z)-eicosatrienoyl-CoA + 1 diphosphate + 1 AMP [RHEA:52017]
- 1 ATP + 1 5-hydroxy-(6E,8Z,11Z,14Z)-eicosatetraenoate + 1 CoA => 1 5-HETE-CoA + 1 AMP + 1 diphosphate [RHEA:52109]
- 1 12-hydroxy-(5Z,8Z,10E,14Z)-eicosatetraenoate + 1 CoA + 1 ATP => 1 diphosphate + 1 AMP + 1 12-hydroxy-(5Z,8Z,10E,14Z)-eicosatetraenoyl-CoA [RHEA:52113]
- 1 ATP + 1 15-hydroxy-(5Z,8Z,11Z,13E)-eicosatetraenoate + 1 CoA => 1 AMP + 1 diphosphate + 1 15-hydroxy-(5Z,8Z,11Z,13E)-eicosatetraenoyl-CoA [RHEA:52117]